Pathway figure: Some involved pathways in C8- and C10-treated cells, on the basis of Metabolic Pathway analysis
Paper: Decanoic Acid and Not Octanoic Acid Stimulates Fatty Acid Synthesis in U87MG Glioblastoma Cells: A Metabolomics Study. Fabrizio Damiano, et al. Front Neurosci. 2020;14:783. PMC7390945, F4
Candidate Homo sapiens genes, from OCR of the figure and alias matching: ACLY, FAS, GLS
Candidate Mus musculus genes, from OCR of the figure and alias matching: Acly, Acc, Fas, Gls

Caption: Schematic representation of some involved pathways in C8- and C10-treated cells, on the basis of Metabolic Pathway analysis. In the mitochondrial matrix, glutamine can be converted, through glutaminase (GLS) activity, in glutamate and then in α-ketoglutarate (glutamine and glutamate metabolism). In cancer cells, α-ketoglutarate can converge toward citrate that, after conversion in acetyl-CoA in the cytosol, represents the primer for lipid synthesis. α-Ketoglutarate can also generate citrate through the oxidative metabolism in the citric acid cycle, forming succinate, fumarate, malate, oxaloacetate, and citrate. Mitochondrial acetyl-CoA can derive also from fatty acids β-oxidation or glycolytic pyruvate through the activity of pyruvate dehydrogenase complex (PDH). When in the mitochondrial matrix acetyl-CoA exceeds OAA amounts, acetyl-CoA can be used for ketone body production (ketone body metabolism). However, cancer cells can also produce a high level of lactate from glycolytic pyruvate, also in the presence of functioning mitochondria (Warburg effect).
